ZNF148 (zinc finger protein 148)
Signalling relations curated in SPIKE. Organism: Homo sapiens.

- Interacts with: HDAC4 (IP) [PMID 19583777]; TP53 (IP) [PMID 16713569]; HDAC3 [PMID 19583777]